A glycan

## Properties
Mass: 691.6
Composition: (Gal)1 (GalNAc)1 (Glc)1 (Rha)1

The glycan described above: (Gal)1 (GalNAc)1 (Glc)1 (Rha)1
KEGG glycan G07700

## Cross-references
CCSD
GlyTouCan: G21410AR
JCGGDB: JCGG-STR013399
